Pathway figure: Pathogenesis and Therapeutic Approaches of Diabetic Neuropathy in the Retina
Paper: The Pathogenesis and Therapeutic Approaches of Diabetic Neuropathy in the Retina. Toshiyuki Oshitari. Int J Mol Sci. 2021 Aug;22(16):9050. PMC8396448, F4
Candidate Homo sapiens genes, from OCR of the figure and alias matching: SGK1, PTEN, EIF4E, PDK1, TSC2, TSC1, GSK3B, BDNF, NR4A2, SOCS3, LIF, LIFR, STAT3, STAT1

Caption: Simple scheme of the intrinsic survival and regenerative pathways. The figures include only two major pathways; the mTOR pathways and the JAK/STAT pathways. In addition, not all cAMP signaling pathways are included because of the limited space. First, the neurotrophic factors (NFs) such as BDNF bind with their receptors and receptor tyrosine kinase (RTK) is activated. Then, PI3K is phosphorylated resulting in an increase of PIP3 accumulation. Phosphatase and tensin homolog (PTEN) are inhibitors of the mTOR pathway []. PTEN dephosphorylates PIP3, resulting in the accumulation of PIP2. The accumulated PIP3 recruits PDK1 and the corresponding residue (T308) of Akt kinase is phosphorylated. At the same time, the other residue (Thr308) of Akt kinase is phosphorylated by mTOR complex 2 (mTORC2). A full activated Akt by double phosphorylation by PDK1 and mTORC2 inhibits TSC2 which results in converting Ras homolog enriched in brain (Rheb)-GTP to Rheb-GDP. The TSC1/2 complex inhibits the mTOR complex 1 (mTORC1). Thus, the inhibition of mTORC1 via TSC1/2 complex is eliminated by the Akt signaling pathway. Eukaryotic translation initiation factor 4E-binding proteins (4EBPs) bind tightly to eukaryotic initiation factor-4E (eIF4E). Activated mTORC1 dislocates two proteins, resulting in relieving their inhibition of the initiation of protein synthesis. Both 4EBPs inhibition and S6K1 activation facilitate adult optic nerve regeneration []. On the other hand, activated mTORC2 is thought to promote the dendrite extension and the reestablishment of the arbor area []. Another major intrinsic survival and regenerative pathway is the JAK/STAT pathway. The JAK/STAT pathway is activated by several stress-related cytokines such as IL-6 family cytokines including IL-6, ciliary neurotrophic factor (CNTF), and leukemia inhibitory factor (LIF). The figure shows that LIF and their receptor subunits, glycoprotein 130 (gp130) and LIF receptor. Gp130, are common receptor subunits of the IL-6 family cytokines and after binding with these cytokines, the JAK/STAT pathway is activated. The intrinsic inhibitor of the JAK/STAT pathway is a suppressor of cytokine signaling 3 (SOCS3) []. After activation of JAK, STAT family members make homodimers or heterodimers which regulate specific genes involved in the survival and regeneration of the optic nerve axons. The cAMP signaling is activated by electrical activity and enhances the regenerative effect of several neurotrophic factors []. The downstream of cAMP signaling includes protein kinase A (PKA) and exchange protein activated by cAMP (EPAC). The precise mechanisms of cAMP signaling is still unclear but electrical activity may stimulate cAMP synthesis and facilitate axonal regeneration after injury []. NFs, neurotrophic factors; RTK, receptor tyrosine kinase; PI3K, phosphatidylinositol-3 kinase; PIP2, phosphatidylinositol (4,5)-bisphosphate; PIP3, phosphatidylinositol (3,4,5)-triphosphate; PTEN, phosphatase and tensin homolog; PDK1, phosphoinositide-dependent protein kinase 1; mTORC1, mammalian target of rapamycin complex 1; PRAS40, protein-rich Akt substrate of 40kDa; S6K1, ribosomal protein S6 kinase 1; TSC1/2, tuberous sclerosis complex1/2; GSK3β, glycogen synthase kinase-3 beta; 4EBPs, eukaryotic translation initiation factor 4E-binding proteins; elF4E, eukaryotic initiation factor-4E; mTORC2, mammalian target of rapamycin complex 2; SGK1, serum and glucocorticoid-regulated kinase 1; PKCα, protein kinase C-alpha; sAC, soluble adenylyl cyclase; cAMP, cyclic adenosine monophosphate; EPAC, exchange protein activated by cAMP; PKA, protein kinase A; ERK, extracellular signal-regulated kinase; CRE, cAMP response element; CREB, CAMP response element binding protein, BDNF; brain-derived neurotrophic factor, AP-1; activator protein-1, CNG channel; cyclic nucleotide gated channel, Nr4a2; nuclear receptor subfamily 4 group a member 2, LIF; leukemia inhibitory factor, SOCS3; suppressor of cytokine signaling 3; JAK, Janus kinase; STAT, signal transducers and activators of transcription; GAP43, growth associated protein 43; gp130, glycoprotein 130; LIFR, LIF receptor.
